One subsystem of iYL1228, a genome-scale metabolic model of Klebsiella pneumoniae subsp. pneumoniae MGH 78578: 64 reactions and 63 genes.

reaction | equation | compartment | EC | gene rule | PMID
Silver transport out via proton antiport | Silver [cytosol] + H+ [extracellular space] => Silver [extracellular space] + H+ [cytosol] | several | - | KPN_04738 and KPN_04736 and KPN_04737 and KPN_04739 | -
Calcium (Ca+2) transport out via proton antiport (periplasm) | Calcium [cytosol] + H+ [periplasm] => Calcium [periplasm] + H+ [cytosol] | several | - | chaA [KPN_02229] | -
Calcium / sodium antiporter (1:1) | Calcium [cytosol] + Sodium [periplasm] <=> Calcium [periplasm] + Sodium [cytosol] | several | - | yrbG [KPN_03606] | -
Chloride transport out via proton antiport (2:1) (periplasm) | 2 Chloride [periplasm] + H+ [cytosol] => 2 Chloride [cytosol] + H+ [periplasm] | several | - | yadQ [KPN_00170] or ynfJ [KPN_01576] | -
Copper (Cu +1) ABC transporter (periplasm) | ATP C10H12N5O13P3 [cytosol] + Cu+ [cytosol] + H2O [cytosol] => ADP C10H12N5O10P2 [cytosol] + Cu+ [periplasm] + H+ [cytosol] + Phosphate [cytosol] | several | 3.6.3.54 | copA [KPN_00464] | -
Cuprous Oxidase (Cu+1) | 4 Cu+ + 4 H+ + O2 => 4 Copper + 2 H2O | periplasm | 1.16.3 | cueO [KPN_00131] | -
Copper transport in via permease (no H+) | Copper [periplasm] => Copper [cytosol] | several | - | ygiE [KPN_03453] | -
Copper (Cu+2) ABC transporter (periplasm) | ATP C10H12N5O13P3 [cytosol] + Copper [cytosol] + H2O [cytosol] => ADP C10H12N5O10P2 [cytosol] + Copper [periplasm] + H+ [cytosol] + Phosphate [cytosol] | several | 3.6.3.4 | zntA [KPN_03835] | -
FMNH2-dependent monooxygenase | Reduced FMN + Isethionic acid + O2 => FMN C17H19N4O9P + Glycolaldehyde + H2O + H+ + Sulfite | cytosol | 1.14.14.5 | ssuD [KPN_00971] | -
FMNH2-dependent monooxygenase (methanesulfonate) | Reduced FMN + Methanesulfonate + O2 => Formaldehyde + FMN C17H19N4O9P + H2O + H+ + Sulfite | cytosol | 1.14.14.34, 1.14.14.5 | ssuD [KPN_00971] | -
FMNH2-dependent monooxygenase (ethanesulfonate) | Ethanesulfonate + Reduced FMN + O2 => Acetaldehyde + FMN C17H19N4O9P + H2O + H+ + Sulfite | cytosol | - | ssuD [KPN_00971] | -
FMNH2-dependent monooxygenase (butanesulfonate) | Butanesulfonate + Reduced FMN + O2 => Butanal C4H8O + FMN C17H19N4O9P + H2O + H+ + Sulfite | cytosol | 1.14.14.5 | ssuD [KPN_00971] | -
FMNH2-dependent monooxygenase (sulfoacetate) | Reduced FMN + O2 + Sulfoacetate => FMN C17H19N4O9P + Glyoxylate + H2O + H+ + Sulfite | cytosol | - | ssuD [KPN_00971] | -
Ferric 2,3-dihydroxybenzoylserine transport via ABC system (periplasm) | ATP C10H12N5O13P3 [cytosol] + Ferric 2,3-dihydroxybenzoylserine [periplasm] + H2O [cytosol] => ADP C10H12N5O10P2 [cytosol] + Ferric 2,3-dihydroxybenzoylserine [cytosol] + H+ [cytosol] + Phosphate [cytosol] | several | - | fepC [KPN_00606] and fepG [KPN_00607] and fepD [KPN_00608] and fepB [KPN_00610] | -
Ferric-dicitrate transport via ABC system (periplasm) | ATP C10H12N5O13P3 [cytosol] + Fe(III)hydroxamate [periplasm] + H2O [cytosol] => ADP C10H12N5O10P2 [cytosol] + Fe(III)hydroxamate [cytosol] + H+ [cytosol] + Phosphate [cytosol] | several | - | fhuC [KPN_00166] and fhuD [KPN_00167] and fhuB [KPN_00168] | -
Ferrichrome transport via ABC system (periplasm) | ATP C10H12N5O13P3 [cytosol] + Ferrichrome [periplasm] + H2O [cytosol] => ADP C10H12N5O10P2 [cytosol] + Ferrichrome [cytosol] + H+ [cytosol] + Phosphate [cytosol] | several | 3.6.3.34 | fhuC [KPN_00166] and fhuD [KPN_00167] and fhuB [KPN_00168] | -
Ferrichrome reductase | 2 Ferrichrome + Reduced riboflavin => 2 Fe2+ + 2 Ferrichrome minus Fe(III) + 2 H+ + Riboflavin C17H20N4O6 | cytosol | - | - | -
Iron (Fe+2) transport out via proton antiport (periplasm) | Fe2+ [cytosol] + H+ [periplasm] => Fe2+ [periplasm] + H+ [cytosol] | several | - | fieF [KPN_04222] | -
Iron (II) transport via ABC system (periplasm) | ATP C10H12N5O13P3 [cytosol] + Fe2+ [periplasm] + H2O [cytosol] => ADP C10H12N5O10P2 [cytosol] + Fe2+ [cytosol] + H+ [cytosol] + Phosphate [cytosol] | several | - | feoB [KPN_03779] | -
Iron (II) transport in via proton symport (periplasm) | Fe2+ [periplasm] + H+ [periplasm] => Fe2+ [cytosol] + H+ [cytosol] | several | - | mntH [KPN_02743] | -
Iron (+2) transport in via permease (no H+) | Fe2+ [periplasm] => Fe2+ [cytosol] | several | - | ygiE [KPN_03453] | -
Ferroxidase | 4 Fe2+ + 4 H+ + O2 => 4 Iron (Fe3+) + 2 H2O | periplasm | 1.16.3.1 | cueO [KPN_00131] | -
Fe-enterobactin transport via ABC system (periplasm) | ATP C10H12N5O13P3 [cytosol] + Fe-enterobactin [periplasm] + H2O [cytosol] => ADP C10H12N5O10P2 [cytosol] + Fe-enterobactin [cytosol] + H+ [cytosol] + Phosphate [cytosol] | several | 3.6.3.34 | fepC [KPN_00606] and fepG [KPN_00607] and fepB [KPN_00610] and fepD [KPN_00608] | -
Enterochelin Esterase (Fe containing) | Fe-enterobactin + 3 H2O => 3 2,3-dihydroxybenzoylserine + Iron (Fe3+) + 3 H+ | cytosol | - | fes [KPN_00603] | -
Fe-enterobactin reduction (Fe(III)-unloading) | 2 Fe-enterobactin + Reduced riboflavin => 2 Enterochelin + 2 Fe2+ + 2 H+ + Riboflavin C17H20N4O6 | cytosol | - | - | -
Enterochelin Esterase | Enterochelin + 3 H2O => 3 2,3-dihydroxybenzoylserine + 3 H+ | cytosol | 3.1.1 | fes [KPN_00603] | -
Ferroxamine transport via ABC system (periplasm) | ATP C10H12N5O13P3 [cytosol] + Generic ferrioxamine-Fe-III [periplasm] + H2O [cytosol] => ADP C10H12N5O10P2 [cytosol] + Generic ferrioxamine-Fe-III [cytosol] + H+ [cytosol] + Phosphate [cytosol] | several | - | fhuC [KPN_00166] and fhuD [KPN_00167] and fhuB [KPN_00168] | -
Mercury (Hg+2) ABC transporter (periplasm) | ATP C10H12N5O13P3 [cytosol] + H2O [cytosol] + Mercury charged 2 Hg [cytosol] => ADP C10H12N5O10P2 [cytosol] + H+ [cytosol] + Mercury charged 2 Hg [periplasm] + Phosphate [cytosol] | several | - | zntA [KPN_03835] | -
Mercury (Hg+2) transport out via proton antiport (periplasm) | H+ [periplasm] + Mercury charged 2 Hg [cytosol] => H+ [cytosol] + Mercury charged 2 Hg [periplasm] | several | - | fieF [KPN_04222] | -
Magnesium (Mg+2) transport in/out via proton antiport (periplasm) | 2 H+ [cytosol] + Magnesium [periplasm] <=> 2 H+ [periplasm] + Magnesium [cytosol] | several | - | - | -
Magnesium (+2) transport in via diffusion | Magnesium [periplasm] => Magnesium [cytosol] | several | - | corA [KPN_04313] | -
Magnesium (Mg+2) ABC transporter (ubtake, periplasm) | ATP C10H12N5O13P3 [cytosol] + H2O [cytosol] + Magnesium [periplasm] => ADP C10H12N5O10P2 [cytosol] + H+ [cytosol] + Magnesium [cytosol] + Phosphate [cytosol] | several | 3.6.3.2 | mgtA [KPN_04654] | -
Sodium proton antiporter (H:NA is 1.5) (periplasm) | 3 H+ [periplasm] + 2 Sodium [cytosol] => 3 H+ [cytosol] + 2 Sodium [periplasm] | several | - | nhaB [KPN_02312] | -
Sodium proton antiporter (H:NA is 2) (periplasm) | 2 H+ [periplasm] + Sodium [cytosol] => 2 H+ [cytosol] + Sodium [periplasm] | several | - | nhaA [KPN_00016] | -
Sodium transport out via proton antiport (cytoplasm to periplasm) | H+ [periplasm] + Sodium [cytosol] => H+ [cytosol] + Sodium [periplasm] | several | - | cmr [KPN_00874] or chaA [KPN_02229] | -
Molybdate transport via ABC system (periplasm) | ATP C10H12N5O13P3 [cytosol] + H2O [cytosol] + Molybdate [periplasm] => ADP C10H12N5O10P2 [cytosol] + H+ [cytosol] + Molybdate [cytosol] + Phosphate [cytosol] | several | 3.6.3.29 | (cysA [KPN_02770] and cysW [KPN_02771] and cysP [KPN_02773] and cysU [KPN_02772]) or (cysA [KPN_02770] and cysW [KPN_02771] and sbp [KPN_04008] and cysU [KPN_02772]) or (modB [KPN_00778] and modC [KPN_00779] and modA [KPN_00777]) | -
Ammonia reversible transport (periplasm) | Ammonium [periplasm] <=> Ammonium [cytosol] | several | - | amtB [KPN_00414] | -
Phosphate reversible transport via symport (periplasm) | H+ [periplasm] + Phosphate [periplasm] <=> H+ [cytosol] + Phosphate [cytosol] | several | - | pitA [KPN_03858] | -
Phosphate transport via ABC system (uptake, periplasm) | ATP C10H12N5O13P3 [cytosol] + H2O [cytosol] + Phosphate [periplasm] => ADP C10H12N5O10P2 [cytosol] + H+ [cytosol] + 2 Phosphate [cytosol] | several | 3.6.3.27 | pstA [KPN_04131] and pstB [KPN_04130] and pstS [KPN_04133] and pstC [KPN_04132] | -
SO2 transport via diffusion (periplasm) | Sulfur dioxide [periplasm] <=> Sulfur dioxide [cytosol] | several | - | KPN_SPONT | -
Sulfate transport via ABC system (periplasm) | ATP C10H12N5O13P3 [cytosol] + H2O [cytosol] + Sulfate [periplasm] => ADP C10H12N5O10P2 [cytosol] + H+ [cytosol] + Phosphate [cytosol] + Sulfate [cytosol] | several | 3.6.3.25 | (modB [KPN_00778] and modC [KPN_00779] and modA [KPN_00777]) or (cysA [KPN_02770] and cysW [KPN_02771] and sbp [KPN_04008] and cysU [KPN_02772]) or (cysA [KPN_02770] and cysW [KPN_02771] and cysP [KPN_02773] and cysU [KPN_02772]) | -
Thiosulfate transport via ABC system (periplasm) | ATP C10H12N5O13P3 [cytosol] + H2O [cytosol] + Thiosulfate [periplasm] => ADP C10H12N5O10P2 [cytosol] + H+ [cytosol] + Phosphate [cytosol] + Thiosulfate [cytosol] | several | 3.6.3.25 | (cysA [KPN_02770] and cysW [KPN_02771] and cysP [KPN_02773] and cysU [KPN_02772]) or (cysA [KPN_02770] and cysW [KPN_02771] and sbp [KPN_04008] and cysU [KPN_02772]) | -
Tungstate transport via ABC system (periplasm) | ATP C10H12N5O13P3 [cytosol] + H2O [cytosol] + Tungstate [periplasm] => ADP C10H12N5O10P2 [cytosol] + H+ [cytosol] + Phosphate [cytosol] + Tungstate [cytosol] | several | 3.6.3.55 | modB [KPN_00778] and modC [KPN_00779] and modA [KPN_00777] | -
Cadmium (Cd+2) ABC transporter (periplasm) | ATP C10H12N5O13P3 [cytosol] + Cadmium [cytosol] + H2O [cytosol] => ADP C10H12N5O10P2 [cytosol] + Cadmium [periplasm] + H+ [cytosol] + Phosphate [cytosol] | several | 3.6.3.46, 3.6.3.3 | zntA [KPN_03835] | -
Cadmium (+2) transport in via permease (no H+) | Cadmium [periplasm] => Cadmium [cytosol] | several | - | ygiE [KPN_03453] | -
Cadmium (Cd+2) transport out via proton antiport (periplasm) | Cadmium [cytosol] + H+ [periplasm] => Cadmium [periplasm] + H+ [cytosol] | several | - | ybgR [KPN_00756] or fieF [KPN_04222] | -
Cobalt (Co+2) ABC transporter (periplasm) | ATP C10H12N5O13P3 [cytosol] + Co2+ [cytosol] + H2O [cytosol] => ADP C10H12N5O10P2 [cytosol] + Co2+ [periplasm] + H+ [cytosol] + Phosphate [cytosol] | several | - | zntA [KPN_03835] | -
Cobalt transport in via permease (no H+) | Co2+ [periplasm] => Co2+ [cytosol] | several | - | ygiE [KPN_03453] or corA [KPN_04313] | -
Cobalt (Co+2) transport out via proton antiport (periplasm) | Co2+ [cytosol] + H+ [periplasm] => Co2+ [periplasm] + H+ [cytosol] | several | - | fieF [KPN_04222] or ybgR [KPN_00756] | -
Potassium ABC transporter (periplasm) | ATP C10H12N5O13P3 [cytosol] + H2O [cytosol] + Potassium [periplasm] => ADP C10H12N5O10P2 [cytosol] + H+ [cytosol] + Potassium [cytosol] + Phosphate [cytosol] | several | 3.6.3.10, 3.6.3.12 | kdpC [KPN_00715] and kdpB [KPN_00716] and kdpA [KPN_00717] | -
Potassium transport out via proton antiport (periplasm) | H+ [periplasm] + Potassium [cytosol] => H+ [cytosol] + Potassium [periplasm] | several | - | chaA [KPN_02229] or kefC [KPN_00044] or kefB [KPN_03736] or cmr [KPN_00874] | -
Potassium transport in via proton symport (periplasm) | H+ [periplasm] + Potassium [periplasm] => H+ [cytosol] + Potassium [cytosol] | several | - | (trkA [KPN_03690] and sapD [KPN_01288]) or (trkH [KPN_04343] and sapD [KPN_01288] and trkA [KPN_03690]) or kup [KPN_04152] | -
Manganese (Mn+2) transport out via proton antiport (periplasm) | H+ [periplasm] + Manganese [cytosol] => H+ [cytosol] + Manganese [periplasm] | several | - | fieF [KPN_04222] or ybgR [KPN_00756] | -
Manganese transport in via permease (no H+) | Manganese [periplasm] => Manganese [cytosol] | several | - | ygiE [KPN_03453] | -
Nickle (Ni+2) ABC transporter (periplasm) | ATP C10H12N5O13P3 [cytosol] + H2O [cytosol] + Nickel [cytosol] => ADP C10H12N5O10P2 [cytosol] + H+ [cytosol] + Nickel [periplasm] + Phosphate [cytosol] | several | 3.6.3.24 | zntA [KPN_03835] | -
Nickel (+2) transport in via permease (no H+) | Nickel [periplasm] => Nickel [cytosol] | several | - | corA [KPN_04313] | -
Nickle (Ni+2) transport out via proton antiport (periplasm) | H+ [periplasm] + Nickel [cytosol] => H+ [cytosol] + Nickel [periplasm] | several | - | ybgR [KPN_00756] or fieF [KPN_04222] | -
Nickel transport via ABC system (uptake, periplasm) | ATP C10H12N5O13P3 [cytosol] + H2O [cytosol] + Nickel [periplasm] => ADP C10H12N5O10P2 [cytosol] + H+ [cytosol] + Nickel [cytosol] + Phosphate [cytosol] | several | 3.6.3.24 | mgtA [KPN_04654] or (nikB [KPN_03851] and nikD [KPN_03853] and nikA [KPN_03850] and nikC [KPN_03852] and nikE [KPN_03854]) | -
Nitrite transport in via proton symport, reversible (periplasm) | H+ [periplasm] + Nitrite [periplasm] <=> H+ [cytosol] + Nitrite [cytosol] | several | - | narK [KPN_02215] | -
Nitrate transport in via nitrite antiport (periplasm) | Nitrite [cytosol] + Nitrate [periplasm] => Nitrite [periplasm] + Nitrate [cytosol] | several | - | narK [KPN_02215] | -
Zinc (Zn+2) ABC transporter, efflux (periplasm) | ATP C10H12N5O13P3 [cytosol] + H2O [cytosol] + Zinc [cytosol] => ADP C10H12N5O10P2 [cytosol] + H+ [cytosol] + Phosphate [cytosol] + Zinc [periplasm] | several | 3.6.3.5 | zntA [KPN_03835] | -
Zinc transport in via permease (no H+) | Zinc [periplasm] => Zinc [cytosol] | several | - | ygiE [KPN_03453] | -
Zinc (Zn+2) transport out via proton antiport (periplasm) | H+ [periplasm] + Zinc [cytosol] => H+ [cytosol] + Zinc [periplasm] | several | - | ybgR [KPN_00756] or fieF [KPN_04222] | -
Zinc (Zn+2) transport via ABC system (periplasm) | ATP C10H12N5O13P3 [cytosol] + H2O [cytosol] + Zinc [periplasm] => ADP C10H12N5O10P2 [cytosol] + H+ [cytosol] + Phosphate [cytosol] + Zinc [cytosol] | several | 3.6.3.5 | znuB [KPN_02374] and znuC [KPN_02373] and znuA [KPN_02372] | -

Subsystem: Inorganic Ion Transport and Metabolism